Causal activity model. Organism: Mus musculus.

1. activity of Jund [PMID 22990073]
   is causally upstream of or within gene expression [PMID 22990073]

2. activity of Fosl2 [PMID 22990073]
   is causally upstream of or within gene expression [PMID 22990073]

3. transcription cis-regulatory region binding, enabled by Fosl2 [PMID 22990073]

4. transcription cis-regulatory region binding, enabled by Jund [PMID 22990073]

Gene products: Fosl2, Jund

Model: Fosl2 mouse PMID:22990073